Automatic matches of the figure's words to Homo sapiens gene names (unchecked): TRAF2, TAB2, TAB3, MAP2K4

Caption: Scaffolds can organize pleiotropic kinases into stimulus-specific signaling modules to direct them to one specific pathway. (A) Filamin interacts with TRAF2, MEKK4, and JNK to allow for JNK activation upon TNFR1 engagement. ERK1/2 and p38 might similarly be organized into stimulus-specific modules through yet unidentified scaffolding proteins. (B) Binding of NEMO to IKK2 allows for its activation but is also required for proper signaling propagation to IκBα in response to inflammatory signals. (C) NIK is not only the activating kinase of IKK1 but also channels IKK1 activity to p100.
Paper: How do pleiotropic kinase hubs mediate specific signaling by TNFR superfamily members?. Bärbel Schröfelbauer, et al. Immunol Rev. ;244(1):29-43. PMC3357464, F3
Pathway figure: Scaffolds can organize pleiotropic kinases into stimulus-specific signaling modules to direct them to one specific pathway
